Organism: Burkholderia sp. 383
Source: RegPrecise 3
Regulator type: Transcription factor
Size: 6 genes in 2 operons
Method: comparative genomics reconstruction; positions are relative to the first gene's start codon

Regulated operons:
- PF01810. Site: TCCCCGTACCG-(13)-CAACTGTACCG-(0)-GTACTGTACAG-(8)-CGCTAAACTGA at -102 (score 18.4). Genes: PF01810 (Bcep18194_B3122): Transporter, LysE family.
- BMA1950-PF00892-aspB-COG251 (TdcF)-COG384 (PhzF). Site: CAACTGTACCG-(13)-CGATTGTACCG-(0)-TTACTGTGCCG-(8)-GATTACAGTTG at -218 (score 18.8). Genes: BMA1950 (Bcep18194_A5688): Riboflavin-specific deaminase; PF00892 (Bcep18194_A5689): Permease of the drug/metabolite transporter (DMT) superfamily; aspB (Bcep18194_A5690): Aspartate aminotransferase (AspB-4) (EC 2.6.1.1); COG251 (TdcF) (Bcep18194_A5691): Endoribonuclease, L-PSP family; COG384 (PhzF) (Bcep18194_A5692): Phenazine biosynthesis protein PhzF like.

Regulon: BPSL1086 regulon
Biological process: Metabolite transport
Regulator family: GntR/MocR
Regulator locus tag: Bcep18194_A5687
Regulog: BPSL1086 - Burkholderia
